Organism: Mus musculus

Ligands in cell-cell communication lists:
- Lama5 (Laminin subunit alpha-5): listed by Baccin 2020, Cain 2020, CellTalkDB, ConnectomeDB2025, LIANA mouse consensus, OmniPath ligrecextra, Skelly 2018; ecm ligand; curators' verdict: not expressed; PMID 12244066, 11133776, 33961781

Receptor: Bcam
Protein name: Basal cell adhesion molecule